MNXR185578: reaction in the MetaNetX namespace

Reaction: diphosphate + prebassianin A + AMP + ACP = an 8,10-dimethyl-3-oxo-4,6,8-dodecatrienoyl-[acp] + ATP + L-tyrosine
Not balanced or not checked.
Compounds:
- diphosphate (MNXM11; chebi:33019), HO7P2, charge -3, SMILES [H]OP(=O)([O-])OP(=O)([O-])[O-]
- prebassianin A (MNXM1368243; seedM:cpd31998), C23H26NO4, charge -1, SMILES CCC(C)C=C(C)C=CC=CC(=O)C1=C([O-])C(CC2=CC=C(O)C=C2)NC1=O
- AMP (MNXM728294; chebi:456215), C10H12N5O7P, charge -2, SMILES NC1=NC=NC2=C1N=CN2[C@@H]1O[C@H](COP(=O)([O-])[O-])[C@@H](O)[C@H]1O
- ACP (MNXM740696; seedM:cpd11493)
- an 8,10-dimethyl-3-oxo-4,6,8-dodecatrienoyl-[acp] (MNXM147883; metacycM:CPD-17136), C28H43N3O10PS*2, charge -1, SMILES [*]N[C@@H](COP(=O)([O-])OCC(C)(C)[C@@H](O)C(=O)NCCC(=O)NCCSC(=O)CC(=O)/C=C/C=C/C(C)=C/C(C)CC)C([*])=O
- ATP (MNXM3; chebi:30616), C10H12N5O13P3, charge -4, SMILES NC1=NC=NC2=C1N=CN2[C@@H]1O[C@H](COP(=O)([O-])OP(=O)([O-])OP(=O)([O-])[O-])[C@@H](O)[C@H]1O
- L-tyrosine (MNXM76; chebi:58315), C9H11NO3, charge 0, SMILES [NH3+][C@@H](CC1=CC=C(O)C=C1)C(=O)[O-]

The same reaction in each source database:
- ModelSEED rxn44164: ATP + L-Tyrosine + CPD-17136 = PPi + AMP + 2 H+ + ACP + prebassianin A
